Possible Homo sapiens genes, matched automatically to the figure's text: CXCL1, STAT3, FLNA, MYC, CD44, MMP3, ITGA5, ITGA3, THBS1, CLEC4D, IGF1, ITGAM, ADAM8, LOX, ITGA6, RAP2B, CD14, CCL2

Caption: (A–C) The most significance predictive genes for renal ischemia-reperfusion injury (IRI) in the rat model. The Molecular Complex Detection (MCODE) algorithm showed that MCODE 1 contained 11 gene nodes, including ITGAM, IGF1, MYC, THBS1, TIMP1, LOX, MMP3, CCL2, STAT3, CXCl1, and CD44 with 53 edges. All 11 predictive genes in module 1 were analyzed by Gene Ontology (GO) and the Kyoto Encyclopedia of Genes and Genomes (KEGG) database, which identified the HIF-1α signaling pathway. Differentially expressed genes (DEGs) were analyzed using the Molecular Complex Detection (MCODE) algorithm. MCODE 1: 10.600. MCODE 2: 5.250. MCODE 3: 5.000.
Paper: Identification of Hub Genes and Pathways in a Rat Model of Renal Ischemia-Reperfusion Injury Using Bioinformatics Analysis of the Gene Expression Omnibus (GEO) Dataset and Integration of Gene Expression Profiles. Ao Guo, et al. Med Sci Monit. 2019;25:8403-8411. PMC6863034, F4
Pathway figure: (A–C) The most significance predictive genes for renal ischemia-reperfusion injury (IRI) in the rat model
